MNXR198736: dTDP-6-deoxy-beta-L-mannose:N-acetyl-alpha-D-glucosaminyl-diphospho-trans,octacis-decaprenol 3-alpha-L-rhamnosyltransferase

Reaction: dTDP-beta-L-rhamnose (MNXM1106112) + N-Acetyl-alpha-D-glucosaminyl-diphospho-trans,octacis-decaprenol (MNXM1364395) = alpha-L-Rhamnopyranosyl-(1->3)-N-acetyl-alpha-D-glucosaminyl-diphospho-trans,octacis-decaprenol (MNXM1364556) + dTDP (MNXM152) + H(+) (MNXM1)
Mass and charge balanced.
Compounds:
- dTDP-beta-L-rhamnose (MNXM1106112; chebi:57510), C16H24N2O15P2, charge -2, SMILES CC1=CN([C@H]2C[C@H](O)[C@@H](COP(=O)([O-])OP(=O)([O-])O[C@H]3O[C@@H](C)[C@H](O)[C@@H](O)[C@H]3O)O2)C(=O)NC1=O
- N-Acetyl-alpha-D-glucosaminyl-diphospho-trans,octacis-decaprenol (MNXM1364395; keggC:C20390), C58H97NO12P2, charge 0, SMILES CC(=O)N[C@H]1[C@@H](OP(=O)(O)OP(=O)(O)OC/C=C(/C)CC/C=C(/C)CC/C=C(/C)CC/C=C(/C)CC/C=C(/C)CC/C=C(/C)CC/C=C(/C)CC/C=C(/C)CC/C=C(\C)CCC=C(C)C)O[C@H](CO)[C@@H](O)[C@@H]1O
- alpha-L-Rhamnopyranosyl-(1->3)-N-acetyl-alpha-D-glucosaminyl-diphospho-trans,octacis-decaprenol (MNXM1364556; keggC:C20416), C64H107NO16P2, charge 0, SMILES CC(=O)N[C@H]1[C@@H](OP(=O)(O)OP(=O)(O)OC/C=C(/C)CC/C=C(/C)CC/C=C(/C)CC/C=C(/C)CC/C=C(/C)CC/C=C(/C)CC/C=C(/C)CC/C=C(/C)CC/C=C(\C)CCC=C(C)C)O[C@H](CO)[C@@H](O)[C@@H]1O[C@@H]1O[C@@H](C)[C@H](O)[C@@H](O)[C@H]1O
- dTDP (MNXM152; chebi:58369), C10H13N2O11P2, charge -3, SMILES CC1=CN([C@H]2C[C@H](O)[C@@H](COP(=O)([O-])OP(=O)([O-])[O-])O2)C(=O)NC1=O
- H(+) (MNXM1; mnx:PROTON), H, charge 1, SMILES [H+]
EC numbers: 2.4.1.289 (N-acetylglucosaminyl-diphospho-decaprenol L-rhamnosyltransferase)

The same reaction in each source database:
- KEGG R10175 (dTDP-6-deoxy-beta-L-mannose:N-acetyl-alpha-D-glucosaminyl-diphospho-trans,octacis-decaprenol 3-alpha-L-rhamnosyltransferase): dTDP-L-rhamnose + N-Acetyl-alpha-D-glucosaminyl-diphospho-trans,octacis-decaprenol <=> dTDP + alpha-L-Rhamnopyranosyl-(1->3)-N-acetyl-alpha-D-glucosaminyl-diphospho-trans,octacis-decaprenol
